Participants:
- decanedioate [sebacate(2−)]: CHEBI:76283; formula C10H16O4, charge -2; SMILES O=C([O-])CCCCCCCCC(=O)[O-]
- ATP [ATP(4−)]: CHEBI:30616; formula C10H12N5O13P3, charge -4; SMILES Nc1ncnc2c1ncn2[C@@H]1O[C@H](COP(=O)([O-])OP(=O)([O-])OP(=O)([O-])[O-])[C@@H](O)[C@H]1O
- CoA [coenzyme A(4−)]: CHEBI:57287; formula C21H32N7O16P3S, charge -4; SMILES CC(C)(COP(=O)([O-])OP(=O)([O-])OC[C@H]1O[C@@H](n2cnc3c(N)ncnc32)[C@H](O)[C@@H]1OP(=O)([O-])[O-])[C@@H](O)C(=O)NCCC(=O)NCCS
- decanedioyl-CoA [decanedioyl-CoA(5−)]: CHEBI:76316; formula C31H47N7O19P3S, charge -5; SMILES CC(C)(COP(=O)([O-])OP(=O)([O-])OC[C@H]1O[C@@H](n2cnc3c(N)ncnc32)[C@H](O)[C@@H]1OP(=O)([O-])[O-])[C@@H](O)C(=O)NCCC(=O)NCCSC(=O)CCCCCCCCC(=O)[O-]
- AMP [adenosine 5'-monophosphate(2−)]: CHEBI:456215; formula C10H12N5O7P, charge -2; SMILES Nc1ncnc2c1ncn2[C@@H]1O[C@H](COP(=O)([O-])[O-])[C@@H](O)[C@H]1O
- diphosphate [diphosphate(3−)]: CHEBI:33019; formula HO7P2, charge -3; SMILES O=P([O-])([O-])OP(=O)([O-])O
Reaction SMILES (left to right): O=C([O-])CCCCCCCCC(=O)[O-].NC1=NC=NC2=C1N=CN2[C@@H]1O[C@H](COP(=O)([O-])OP(=O)([O-])OP(=O)([O-])[O-])[C@@H](O)[C@H]1O.CC(C)(COP(=O)([O-])OP(=O)([O-])OC[C@H]1O[C@@H](N2C=NC3=C2N=CN=C3N)[C@H](O)[C@@H]1OP(=O)([O-])[O-])[C@@H](O)C(=O)NCCC(=O)NCCS>>CC(C)(COP(=O)([O-])OP(=O)([O-])OC[C@H]1O[C@@H](N2C=NC3=C2N=CN=C3N)[C@H](O)[C@@H]1OP(=O)([O-])[O-])[C@@H](O)C(=O)NCCC(=O)NCCSC(=O)CCCCCCCCC(=O)[O-].NC1=NC=NC2=C1N=CN2[C@@H]1O[C@H](COP(=O)([O-])[O-])[C@@H](O)[C@H]1O.O=P([O-])([O-])OP(=O)([O-])O
Status: approved, chemically balanced.

Literature: PMID:4062873

These participants make up RHEA:40287: decanedioate + ATP + CoA = decanedioyl-CoA + AMP + diphosphate
Gene Ontology function: GO:0047851 dicarboxylate-CoA ligase activity
Specific form of: a dicarboxylate + ATP + CoA = omega-dicarboxyl-CoA + AMP + diphosphate (RHEA:14289)
